Coenzyme A biosynthesis in Streptomyces coelicolor (strain ATCC BAA-471 / A3(2) / M145)

Class: Cofactor biosynthesis

Sub-pathway: CoA from (R)-pantothenate
Step 1 of 5: Pantothenate kinase, gene coaA (SCO4738), UniProt O86779, EC 2.7.1.33
  (R)-pantothenate + ATP = (R)-4'-phosphopantothenate + ADP + H(+) [RHEA:16373]
  Location: Cytoplasm
Step 1 of 5: Type III pantothenate kinase, gene coaX (SCO3380), UniProt Q9X8N6, EC 2.7.1.33
  (R)-pantothenate + ATP = (R)-4'-phosphopantothenate + ADP + H(+) [RHEA:16373]
  Cofactors: NH4(+), K(+)
  Location: Cytoplasm
  Evidence for the pathway: by sequence model
Step 4 of 5: Phosphopantetheine adenylyltransferase, gene coaD (SCO5568), UniProt Q9ZBR1, EC 2.7.7.3
  (R)-4'-phosphopantetheine + ATP + H(+) = 3'-dephospho-CoA + diphosphate [RHEA:19801]
  Cofactors: Mg(2+)
  Location: Cytoplasm
  Evidence for the pathway: by sequence model
Step 5 of 5: Dephospho-CoA kinase, gene coaE (SCO1996), UniProt Q9S2K7, EC 2.7.1.24
  3'-dephospho-CoA + ATP = ADP + CoA + H(+) [RHEA:18245]
  Location: Cytoplasm
  Evidence for the pathway: by sequence model
